Dinitrofluorobenzene
Mus musculus, Comparative Toxicogenomics Database, MeSH D004139

Dinitrofluorobenzene results in increased expression of mRNA:
- Ccl2, Ccl3, Ccl4, Ccl5, Cxcl1, Cxcl10, Xcl1 (PMID 15719370)
- Hmox1, Il17f, Nqo1, Txnrd1 (PMID 23445166)
- Ccl17, Ccr3, Tslp (PMID 30183461)
- Il17a, Il4, Tnf (PMID 23499868)
- Il2, Mif, Tgfb1 (PMID 11244134)
- Ifng, Il10 (PMID 11243917)
- Il12b (PMID 11708898)

Dinitrofluorobenzene results in increased expression of protein:
- Ccl5, Cxcl10 (PMID 15719370)
- Il2, Il4ra (PMID 22381623)
- Ifng (PMID 11244134)

Dinitrofluorobenzene results in increased secretion of protein:
- Il4, Il6, Tnf, Tslp (PMID 30183461)

Dinitrofluorobenzene results in decreased expression of protein:
- Ccr6, Cxcr4 (PMID 15924226)

Dinitrofluorobenzene results in increased phosphorylation of protein:
- Akt1 (PMID 23445166)

Dinitrofluorobenzene results in decreased expression of mRNA:
- Cxcl10 (PMID 23445166)

Interactions in context:
- cordycepin inhibits the reaction [Dinitrofluorobenzene results in increased expression of and results in increased activity of CASP1 protein] (PMID 30183461)
- Dinitrofluorobenzene results in increased expression of and results in increased activity of CASP1 protein (PMID 30183461)
- cordycepin inhibits the reaction [Dinitrofluorobenzene results in increased expression of CCL17 mRNA] (PMID 30183461)
- cordycepin inhibits the reaction [Dinitrofluorobenzene results in increased expression of CCR3 mRNA] (PMID 30183461)
- oleanolic acid 3-acetate inhibits the reaction [Dinitrofluorobenzene results in increased expression of IFNG mRNA] (PMID 23499868)
- IL15RA protein results in increased susceptibility to Dinitrofluorobenzene (PMID 15719370)
- oleanolic acid 3-acetate inhibits the reaction [Dinitrofluorobenzene results in increased expression of IL17A mRNA] (PMID 23499868)
- cordycepin inhibits the reaction [Dinitrofluorobenzene results in increased secretion of IL4 protein] (PMID 30183461)
- cordycepin inhibits the reaction [Dinitrofluorobenzene results in increased secretion of IL6 protein] (PMID 30183461)
- SPP1 protein results in increased susceptibility to Dinitrofluorobenzene (PMID 14555839)
- Trinitrobenzenesulfonic Acid promotes the reaction [SPP1 protein results in increased susceptibility to Dinitrofluorobenzene] (PMID 14555839)
- cordycepin inhibits the reaction [Dinitrofluorobenzene results in increased secretion of TNF protein] (PMID 30183461)
- oleanolic acid 3-acetate inhibits the reaction [Dinitrofluorobenzene results in increased expression of TNF mRNA] (PMID 23499868)
- cordycepin inhibits the reaction [Dinitrofluorobenzene results in increased expression of TSLP mRNA] (PMID 30183461)
- cordycepin inhibits the reaction [Dinitrofluorobenzene results in increased secretion of TSLP protein] (PMID 30183461)

Effects on cell and tissue processes:
- 3,4-Dichloro-N-methyl-N-(2-(1-pyrrolidinyl)-cyclohexyl)-benzeneacetamide, (trans)-Isomer inhibits the reaction [Dinitrofluorobenzene results in increased chemosensory behavior], in Skin (PMID 29669290)
- Dinitrofluorobenzene results in increased chemosensory behavior, in Skin (PMID 29669290)
- cordycepin inhibits the reaction [[Dinitrofluorobenzene results in increased eosinophil activation] which results in increased eosinophil extravasation], in Skin, Eosinophils (PMID 30183461)
- [Dinitrofluorobenzene results in increased eosinophil activation] which results in increased eosinophil extravasation, in Skin, Eosinophils (PMID 30183461)
- cordycepin inhibits the reaction [[Dinitrofluorobenzene results in increased histamine secretion involved in inflammatory response] which results in increased secretion of Histamine], in Serum (PMID 30183461)
- [Dinitrofluorobenzene results in increased histamine secretion involved in inflammatory response] which results in increased secretion of Histamine, in Serum (PMID 30183461)
- Dinitrofluorobenzene results in increased macrophage migration, in Lung (PMID 27216000)
- cordycepin inhibits the reaction [[Dinitrofluorobenzene results in increased mast cell activation] which results in increased mast cell chemotaxis], in Skin, Mast Cells (PMID 30183461)
- [Dinitrofluorobenzene results in increased mast cell activation] which results in increased mast cell chemotaxis, in Skin, Mast Cells (PMID 30183461)
- arachidonyl-2-chloroethylamide inhibits the reaction [Dinitrofluorobenzene promotes the reaction [Serotonin results in increased vasoconstriction]], in Trachea (PMID 27216000)
- Atropine inhibits the reaction [Dinitrofluorobenzene promotes the reaction [Serotonin results in increased vasoconstriction]], in Trachea (PMID 27216000)
- Dinitrofluorobenzene promotes the reaction [Serotonin results in increased vasoconstriction], in Trachea (PMID 27216000)
- Tetrodotoxin inhibits the reaction [Dinitrofluorobenzene promotes the reaction [Serotonin results in increased vasoconstriction]], in Trachea (PMID 27216000)
